NAT8L
Type: protein
Organism: Homo sapiens
Identifier: Q8N9F0
Protein name: N-acetylaspartate synthetase

Targets:
- NAT8L up-regulates the quantity of N-acetyl-L-aspartate(2-) (small molecule) by chemical modification. PMID 19524112
- NAT8L up-regulates the quantity of coenzyme A(4-) (small molecule) by chemical modification. PMID 19524112
- NAT8L down-regulates the quantity of L-aspartate(1-) (small molecule) by chemical modification. PMID 19524112
- NAT8L down-regulates the quantity of acetyl-CoA(4-) (small molecule) by chemical modification. PMID 19524112